Organism: Pseudomonas aeruginosa PAO1
Location: Cell inner membrane; Multi-pass membrane protein
General function: Involved in transporter activity
Specific function: Transports acetate. Also able to transport glycolate

Metabolites
Acetic acid; Glycolic acid; Sodium

Gene Ontology
Component: cell part; integral to membrane; integral to plasma membrane; intrinsic to membrane; membrane; membrane part
Function: transporter activity
Process: establishment of localization; transmembrane transport; transport

Protein: Cation/acetate symporter ActP (actP, PA3234); also called Acetate permease, Acetate transporter ActP